Reaction: 2 oxidized [2Fe-2S]-[ferredoxin] + pikromycin + H2O = 2 reduced [2Fe-2S]-[ferredoxin] + O2 + narbomycin
Not balanced or not checked.
Compounds:
- oxidized [2Fe-2S]-[ferredoxin] (MNXM1089881; rheaG:10000)
- pikromycin (MNXM1364020; chebi:76800), C28H48NO8, charge 1, SMILES CC[C@H]1OC(=O)[C@H](C)C(=O)[C@H](C)[C@@H](O[C@@H]2O[C@H](C)C[C@H]([NH+](C)C)[C@H]2O)[C@@H](C)C[C@@H](C)C(=O)/C=C/[C@]1(C)O
- H2O (WATER; mnx:WATER), H2O, charge 0, SMILES [H]O[H]
- reduced [2Fe-2S]-[ferredoxin] (MNXM1089882; rheaG:10001)
- O2 (MNXM735438; chebi:15379), O2, charge 0, SMILES O=O
- narbomycin (MNXM739111; chebi:76801), C28H48NO7, charge 1, SMILES CC[C@H]1OC(=O)[C@H](C)C(=O)[C@H](C)[C@@H](O[C@@H]2O[C@H](C)C[C@H]([NH+](C)C)[C@H]2O)[C@@H](C)C[C@@H](C)C(=O)/C=C/[C@H]1C

The same reaction in each source database:
- Rhea: narbomycin + 2 reduced [2Fe-2S]-[ferredoxin] + O2 + 2 H(+) = pikromycin + 2 oxidized [2Fe-2S]-[ferredoxin] + H2O

Names: pikromycin synthase
EC numbers: 1.14.15.33 (pikromycin synthase)
Source identifiers: Rhea 39887
MetaNetX MNXR167726
